# Klk6
Organism: Mus musculus

Receptors in cell-cell communication lists:
1. F2r (Proteinase-activated receptor 1): listed by CellChatDB v2; KLK signalling; secreted signaling; PMID 35102281
2. F2rl1 (Proteinase-activated receptor 2): listed by CellChatDB v2; KLK signalling; secreted signaling; PMID 35102281